# Mdm2 (MDM2 proto-oncogene)

Organism: Mus musculus
Source: UbiBrowser, known E3 ligase substrates

E3 family: RING

Substrates (19):
- Dlg4 (discs large MAGUK scaffold protein 4): In addition, Mdm2 knockdown abolished PSD95 ubiquitination and increased KA-induced seizure activity in PLPP/CIN-/- mice without affecting AKT activity and protein levels of p53 and neural precursor cell expressed developmentally down-regulated gene 4-like (NEDD4-2); PMID 32561413
- Pparg (peroxisome proliferator activated receptor gamma): MicroRNA-498 disturbs the occurrence and aggression of colon cancer through targeting MDM2 to mediate PPARgamma ubiquitination; PMID 33617858
- Apex1 (apurinic/apyrimidinic endonuclease 1): PMID 22199232
- Tcap (titin-cap): PMID 22199232
- Mdm4 (MDM4 regulator of p53): PMID 22199232
- Arc (activity regulated cytoskeletal-associated protein): PMID 22199232
- Trp53 (transformation related protein 53): Mdm2 Promotes Odontoblast-like Differentiation by Ubiquitinating Dlx3 and p53.; PMID 31847675
- Ace2 (angiotensin converting enzyme 2): In this study, we investigated whether MDM2 is involved in the PTM of ACE2 via its ubiquitination of ACE2, and whether an AMPK and MDM2 crosstalk regulates the pathogenesis of PH; PMID 32755395
- Ar (androgen receptor): PMID 22199232
- Arrb1 (arrestin, beta 1): PMID 22199232
- Sirt6 (sirtuin 6): Mechanistically, MDM2 ubiquitination degraded SIRT6 in RA; PMID 33042992
- Mdm2 (MDM2 proto-oncogene): PMID 22199232
- Jmy (junction-mediating and regulatory protein): PMID 22199232
- Arrb2 (arrestin, beta 2): PMID 22199232
- Kat5 (K(lysine) acetyltransferase 5): PMID 22199232
- Kat2b (K(lysine) acetyltransferase 2B): PMID 22199232
- Dlx3 (distal-less homeobox 3): Taken together, our study revealed that Mdm2 promoted the odontoblast-like differentiation of mDPCs by ubiquitinating both Dlx3 and p53 Dlx3 and p53.; PMID 31847675
- E2f1 (E2F transcription factor 1): PMID 22199232
- Hipk2 (homeodomain interacting protein kinase 2): PMID 22199232
